Organism: Saccharomyces cerevisiae S288C
EC: 5.3.1.24
General function: Involved in catalytic activity
Specific function: N-(5-phospho-beta-D-ribosyl)anthranilate = 1- (2-carboxyphenylamino)-1-deoxy-D-ribulose 5-phosphate

Pathways
Tryptophan metabolism (PW002442); Phenylalanine, tyrosine and tryptophan biosynthesis (ec00400); Tryptophan metabolism (ec00380)

Reactions
N-(5-Phosphonato-beta-D-ribosyl)anthranilate => 1-(2-carboxyphenylamino)-1-deoxy-D-ribulose 5-phosphate
N-(5-phospho-beta-D-ribosyl)anthranilic acid => 1-(2-carboxyphenylamino)-1-deoxy-D-ribulose 5-phosphate

Metabolites
N-(5-phospho-beta-D-ribosyl)anthranilic acid; N-(5-Phospho-beta-D-ribosyl)anthranilic acid (Duplicate); 1-(2-carboxyphenylamino)-1-deoxy-D-ribulose 5-phosphate; N-(5-Phosphonato-beta-D-ribosyl)anthranilate

Gene Ontology
Function: isomerase activity; intramolecular oxidoreductase activity; intramolecular oxidoreductase activity, interconverting aldoses and ketoses; phosphoribosylanthranilate isomerase activity; catalytic activity
Process: indolalkylamine metabolic process; tryptophan metabolic process; cellular metabolic process; cellular amino acid and derivative metabolic process; metabolic process; cellular amino acid derivative metabolic process; cellular biogenic amine metabolic process

References
PMID 6248420, PMID 8154181, PMID 15087486, PMID 9169867, PMID 3785376, PMID 14562106

Protein: N-(5'-phosphoribosyl)anthranilate isomerase (TRP1, YDR007W, UniProt P00912); also called PRAI